Organism: Mus musculus

Ligands in cell-cell communication lists:
- 3-Hydroxybutyric acid: listed by MEBOCOST; metabolite transporter; PMID 32144120, 23506875
- Acetoacetic acid: listed by MEBOCOST; metabolite transporter; PMID 32144120, 23506875

Receptor: Slc16a3
Protein name: Monocarboxylate transporter 4